PMID:22323295-KRC
GO-CAM causal activity model. Organism: Mus musculus.

Activities:
1. activity of Mal [RNAi, mutant phenotype: PMID 22323295]
   occurs in: hinge region between urothelial plaques of apical plasma membrane [PMID 22323295]
   part of: protein insertion into plasma membrane [PMID 22323295]
2. activity of Upk1b [fractionation: PMID 22323295]
   occurs in: apical plasma membrane urothelial plaque [PMID 22323295]
3. activity of Upk2 [fractionation: PMID 22323295]
   occurs in: apical plasma membrane urothelial plaque [PMID 22323295]
4. activity of Mal [fractionation: PMID 22323295]
   occurs in: membrane raft [PMID 22323295]
5. activity of Upk3a [fractionation: PMID 22323295]
   occurs in: apical plasma membrane urothelial plaque [PMID 22323295]
6. activity of Upk1a [fractionation: PMID 22323295]
   occurs in: apical plasma membrane urothelial plaque [PMID 22323295]

Gene products: Mal, Upk1a, Upk1b, Upk2, Upk3a